MNXR157654: Galactolipid galactosyltransferase(16:1(9Z)/16:1(9Z))

Reaction: 1,2-Diacyl-3-beta-D-galactosyl-sn-glycerol (n-C16 1) (MNXM146469) + Monogalactosyldiacylglycerol (1-(9Z)-octadecenoyl,2-hexadecanoyl, 18:1(9Z)/16:0) (MNXM146593) = 1,2-Diacyl-sn-glycerol (1-(9Z)-octadecenoyl,2-hexadecanoyl, 18:1(9Z)/16:0) (MNXM146745) + Digalactosyl-diacylglycerol(n-C16 1) (MNXM147087)
Not balanced or not checked.
Compounds:
- 1,2-Diacyl-3-beta-D-galactosyl-sn-glycerol (n-C16 1) (MNXM146469; biggM:mgdg161)
- Monogalactosyldiacylglycerol (1-(9Z)-octadecenoyl,2-hexadecanoyl, 18:1(9Z)/16:0) (MNXM146593; biggM:mgdg1819Z160)
- 1,2-Diacyl-sn-glycerol (1-(9Z)-octadecenoyl,2-hexadecanoyl, 18:1(9Z)/16:0) (MNXM146745; biggM:12dgr1819Z160)
- Digalactosyl-diacylglycerol(n-C16 1) (MNXM147087; biggM:dgdg161)

The same reaction in each source database:
- BiGG GGGT_HDE_HDE_5_h (Galactolipid galactosyltransferase(16:1(9Z)/16:1(9Z))): 1,2-Diacyl-sn-glycerol (1-(9Z)-octadecenoyl,2-hexadecanoyl, 18:1(9Z)/16:0) + Digalactosyl-diacylglycerol(n-C16 1) = Monogalactosyldiacylglycerol (1-(9Z)-octadecenoyl,2-hexadecanoyl, 18:1(9Z)/16:0) + 1,2-Diacyl-3-beta-D-galactosyl-sn-glycerol (n-C16 1)
